Organism: Bacillus subtilis 168
Source: DBTBS 4.1

Genes
Genes Synonyms Direction Genome position Function COG ID
cgeC cgeBA - 2148166..2148471

 
cgeD cgeBB - 2146821..2148101 COG0463M
cgeE cgeBC - 2146013..2146792 COG1246E

Operon evidence: Northern blotting (2.7 kb transcript)
Reference: Roels S & Losick R (1995)
Comments: potential readthrough terminator is located downstream of cgeC, leading to a 0.4 kb monocistronic cgeC transcript.

Promoters

Binding factor Regulation Location Absolute position Binding seq.(cis-element) Experimental evidence
GerE Positive -126:-95 2148593..2148624 CTGTTATTTGGTATGAGTCGAACGCCGTACCT Roels S, et al. (1995): HB
SigK Promoter -43:+5 2148494..2148541 CATAGCCTATACCATAAATCGAAGTCGCACATATTGTGAAACAGAGAT Roels S, et al. (1995): PE NB DB

Terminator

Terminator sequence Absolute position Position from stop codon Free energy [kcal/mol] Downstream of
AAATTTCAAAAGAGCCTTCCTTATTAGGAAGGCTCTTTTTATGTGAAAAA
           >>>>>>>>>>    <<<<<<<<<<
2145779..2145802
211..234
-18.8
cgeE

Regulated operon: cgeCDE
